Regulon: NnrR regulon
Organism: Mesorhizobium sp. BNC1
Source: RegPrecise 3
Regulator type: Transcription factor
Regulation mode: activator
Size: 22 genes in 12 operons
Method: comparative genomics reconstruction; positions are relative to the first gene's start codon
Biological process: Denitrification
Effector: Nitric oxide
Regulator family: CRP
Regulator locus tag: Meso_2246, Meso_4277
Regulog: NnrR - Rhizobiales

Regulated operons:
- Meso_4284-Meso_4283-PF10006-PF01883-PF01152. Site: CTTTGCGCTAGCGCAAAC at -142 (score 5.6). Genes: Meso_4284: hypothetical protein; Meso_4283: hypothetical protein; PF10006 (Meso_4282): putative universal stress protein; PF01883 (Meso_4281): PaaD-like protein (DUF59) involved in Fe-S cluster assembly; PF01152 (Meso_4280): Truncated hemoglobin.
- nirK-nirV. Sites: CTTTGCGCGACGGGAACT at -234 (score 4.2); GTTTGCGCCAGCGCAAAG at -86 (score 5.5). Genes: nirK (Meso_4273): Copper-containing nitrite reductase (EC 1.7.2.1); nirV (Meso_4272): Nitrite reductase accessory protein NirV.
- nirK. Sites: CTTTGATCCAGCGCAACG at -175 (score 4.9); ATTTGCGCCAGAGCAAAG at -82 (score 5.1). Genes: nirK (Meso_2243): Copper-containing nitrite reductase (EC 1.7.2.1).
- azu1. Site: CTTTGCGCGAGCGCAAAT at -81 (score 5.2). Genes: azu1 (Meso_2245): Pseudoazurin precursor.
- azu1-nnrS. Site: GTTTGCGTTGCAGCAAAG at -86 (score 4.9). Genes: azu1 (Meso_4276): Pseudoazurin precursor; nnrS (Meso_4275): NnrS protein involved in response to NO.
- Meso_4290. Site: GTTTGCGCTGGCGCAAAC at -229 (score 5.4). Genes: Meso_4290: hypothetical protein.
- Meso_4294-nnrX-PF01136-PF01136. Site: CTTTGCGGAAGTGCAAAG at -70 (score 4.8). Genes: Meso_4294: hypothetical protein; nnrX (Meso_4295): Putative lipid carrier protein; PF01136 (Meso_4296): Putative protease; PF01136 (Meso_4297): Putative protease.
- ubiD-ubiX. Site: CTTTGCACTTCCGCAAAG at -65 (score 4.8). Genes: ubiD (Meso_4293): 3-polyprenyl-4-hydroxybenzoate carboxy-lyase (EC 4.1.1.-); ubiX (Meso_4292): 3-polyprenyl-4-hydroxybenzoate carboxy-lyase UbiX (EC 4.1.1.-).
- nnrR. Site: CTTTGCTGCAACGCAAAC at -143 (score 4.9). Genes: nnrR (Meso_4277): Nitric oxide-responding transcriptional regulator NnrR, Crp family.
- nnrR. Site: ATTTGCGCTCGCGCAAAG at -55 (score 5.2). Genes: nnrR (Meso_2246): Nitric oxide-responding transcriptional regulator NnrR, Crp family.
- nnrS2. Site: GTTTGCGCCAGCGCAAAC at -83 (score 5.4). Genes: nnrS2 (Meso_4289): NnrS protein involved in response to NO.
- PF08984. Site: CTTTGCGCAAGCACAACG at -74 (score 5.1). Genes: PF08984 (Meso_2247): nitric oxide reductase subunit C, cytochrome c.
